Regulon: SdaR regulon
Organism: Escherichia coli str. K-12 substr. MG1655
Source: RegPrecise 3
Regulator type: Transcription factor
Regulation mode: activator
Size: 9 genes in 4 operons
Method: comparative genomics reconstruction; positions are relative to the first gene's start codon
Biological process: Glucarate utilization; Galactarate utilization
Effector: Glycerate
Regulator family: SdaR
Regulator locus tag: b0162
Regulog: SdaR - Enterobacteriales

Regulated operons:
Operon sdaR
  Site: CTTTAGGCATTTGCACAATG at -69 (score 5.3)
  sdaR (b0162): Glycerate-responsive transcriptional regulator for hexarate utilization, SdaR family
Operon garP-garL-garR-garK
  Sites: TTATGTGCATATGCTCAAAA at -186 (score 6); AAATTAGCATTTGCACAATG at -144 (score 4.5)
  garP (b3127): D-galactarate permease, MFS family
  garL (b3126): 2-dehydro-3-deoxyglucarate aldolase (EC 4.1.2.20)
  garR (b3125): 2-hydroxy-3-oxopropionate reductase (EC 1.1.1.60)
  garK (b3124): Glycerate kinase (EC 2.7.1.31)
Operon gudP-gudX-gudD
  Site: TTTCAGGCAAATGCCAGTAA at -385 (score 4.7)
  gudP (b2789): D-glucarate permease, MFS family
  gudX (b2788): Glucarate dehydratase related protein (EC 4.2.1.-)
  gudD (b2787): Glucarate dehydratase (EC 4.2.1.40)
Operon garD
  Sites: CATTGTGCAAATGCTAATTT at -250 (score 4.5); TTTTGAGCATATGCACATAA at -208 (score 6)
  garD (b3128): D-galactarate dehydratase (EC 4.2.1.42)
